Ligand: luminespib
Type: synthetic organic

Targets:
1. heat shock protein 90 alpha family class B member 1 [HSP90AB1] (inhibitor, inhibition; pIC50 8.7; human)
2. TNF receptor associated protein 1 [TRAP1] (inhibitor, inhibition; pIC50 7.8; human)